Organism: Salmonella agona (strain SL483)

Sub-pathway: protein N(6)-(lipoyl)lysine from lipoate
Step 1 of 2: Lipoate-protein ligase A, gene lplA (SeAg_B4899), UniProt B5F534, EC 6.3.1.20
  L-lysyl-[lipoyl-carrier protein] + (R)-lipoate + ATP = N(6)-[(R)-lipoyl]-L-lysyl-[lipoyl-carrier protein] + AMP + diphosphate + H(+) [RHEA:49288]
  Location: Cytoplasm
  Evidence for the pathway: by sequence model
Step 2 of 2: Lipoate-protein ligase A, gene lplA (SeAg_B4899), UniProt B5F534, EC 6.3.1.20
  L-lysyl-[lipoyl-carrier protein] + (R)-lipoate + ATP = N(6)-[(R)-lipoyl]-L-lysyl-[lipoyl-carrier protein] + AMP + diphosphate + H(+) [RHEA:49288]
  Location: Cytoplasm
  Function: Catalyzes both the ATP-dependent activation of exogenously supplied lipoate to lipoyl-AMP and the transfer of the activated lipoyl onto the lipoyl domains of lipoate-dependent enzymes.
  Evidence for the pathway: by sequence model

Pathway: protein lipoylation via exogenous pathway (protein modification) in Salmonella agona (strain SL483).
